Pathway figure: Differential Gene Expression Associated with Altered Isoflavone and Fatty Acid Contents in Soybean Mutant Diversity Pool
Paper: Differential Gene Expression Associated with Altered Isoflavone and Fatty Acid Contents in Soybean Mutant Diversity Pool. Dong-Gun Kim, et al. Plants (Basel). 2021 Jun;10(6):1037. PMC8224098, F5

Caption: Transcript levels of the 12 major structural genes in the fatty acid biosynthetic pathway. For each gene, the transcript level for six selected mutant lines and three wild-type cultivars analyzed in this study are displayed as a heatmap based on the normalized Ct values.
